decursin
organism not stated, Comparative Toxicogenomics Database, MeSH C101278

Interactions in context:
- decursin inhibits the reaction [Dihydrotestosterone binds to AR protein] (PMID 17723170)
- decursin promotes the reaction [ESR1 protein binds to ESR1 protein] (PMID 34848279)
